Organism: Mus musculus
Source: miRTarBase
Content: experimentally tested microRNA to target interactions; genes are those of the organism named

Weak evidence from HITS-CLIP, PMID 21258322 (2):
Gpi1, Cd300lf

Weak evidence from HITS-CLIP, PMID 23142080 (2):
- Tspan18 (tetraspanin 18)
- Tnpo3 (transportin 3)

Weak evidence from HITS-CLIP, PMID 23597149 (2):
- Dennd5b (DENN domain containing 5B)
- Rad51d (RAD51 paralog D)

Weak evidence from HITS-CLIP, PMID 25083871 (6):
- Agps (alkylglycerone phosphate synthase)
- Crebrf (CREB3 regulatory factor)
- Akr1d1 (aldo-keto reductase family 1, member D1)
- Mkrn2os (makorin, ring finger protein 2, opposite strand)
- Cytip (cytohesin 1 interacting protein)
- Zim1 (zinc finger, imprinted 1)

microRNA: mmu-miR-582-3p
